CSPP1 (Homo sapiens): relations recorded in Comparative Toxicogenomics Database
This database curates links between chemicals and genes. Its gene-to-gene pairs are inferred by rule, often only because both genes are linked to the same chemical, so the cited papers may not show a direct effect.

CSPP1 has its expression controlled by NOG [PMID 27188386].
CSPP1 is affected by 17beta-estradiol [PMID 31614463]; Arsenic Trioxide [PMID 15761015, 22521957]; FR900359 [PMID 37730182]; Selenium [PMID 19244175]; Vitamin E [PMID 19244175]; all-trans-retinoic acid [PMID 33167477]; aristolochic acid A [PMID 33212167]; benzo[a]pyrene [PMID 27901495]; benzo[a]pyrene diol epoxide I [PMID 19150397]; benzo[e]pyrene [PMID 30157460]; bisphenol A [PMID 31601247]; caffeine [PMID 35688186]; cisplatin [PMID 27392435]; copper(II) sulfate [PMID 19549813]; coumarin [PMID 35688186]; dorsomorphin [PMID 27188386]; doxorubicin [PMID 29803840]; formaldehyde [PMID 20655997, 23649840]; hexadecanoic acid [PMID 28073184]; hydrogen peroxide [PMID 20044591]; indometacin [PMID 16984733]; lead(0) [PMID 19921347]; methapyrilene [PMID 30157460]; methyl methanesulfonate [PMID 23649840]; methylmercury chloride [PMID 28001369].
CSPP1 is affected by methylparaben [PMID 31745603]; ozone [PMID 28652203]; sunitinib [PMID 31533062]; thimerosal [PMID 27188386]; trichostatin A [PMID 24935251]; valproic acid [PMID 25979313, 26272509, 27188386, 28001369].